Organism: Homo sapiens
Source: Vesiclepedia, tissue

Members (118):
1. A1BG, A2M, AADAC, AAMP, AANAT, AARS1, ABAT, ABCA1, ABCA2, ABCA3, ABCA4, ABCB7, ABCF1, ABL2, ABO, ABR, ACAA1, ACACA, ACACB, ACADL, ACADM, ACADS, ACADSB, ACADVL, ACAT1, ACAT2, ACHE, ACLY, ACO1, ACO2, ACOX1, ACP1, ACP2, ACP3, ACP5, ACR, ACRV1, ACTA1, ACTA2, ACTB, ACTC1, ACTG1, ACTG2, ACTL6A, ACTN1, ACTN2, ACTN3, ACTN4, ACVR1, ACVR1B
2. ACVR2A, ACVR2B, ACVRL1, ACY1, ACYP1, ACYP2, ADA, ADAM10, ADAM8, ADAR, ADARB1, ADARB2, ADCY1, ADCY2, ADCY3, ADCY5, ADCY6, ADCY7, ADCY8, ADCY9, ADCYAP1, ADCYAP1R1, ADD2, ADD3, ADH1A, ADH1B, ADH1C, ADH4, ADH5, ADH6, ADH7, ADK, ADM, ADORA1, ADORA2A, ADORA2B, ADORA3, ADPRH, ADRA1A, ADRA1B, ADRA1D, ADRA2A, ADRA2B, ADRA2C, ADRB1, ADRB2, ADRB3, ADSL, ADSS2, AEBP1
3. AOC1, AP1B1, AP1G1, AP2A1, AP2A2, AP2B1, ASIC1, ASIC2, CRISP1, GRK2, GRK3, NAT1, NAT2, PARP1, PARP4, PLIN2, SERPINA3, TLE5

Category: Peripheral blood mononucelar cells